Organism: Fowlpox virus (strain NVSL) (FPV)

Member: 3 beta-hydroxysteroid dehydrogenase/Delta 5-->4-isomerase, gene FPV046, UniProt Q67477, EC 1.1.1.145, 5.3.3.1
  a 3beta-hydroxy-Delta(5)-steroid + NAD(+) = a 3-oxo-Delta(5)-steroid + NADH + H(+) [RHEA:24076]
  a 3-oxo-Delta(5)-steroid = a 3-oxo-Delta(4)-steroid [RHEA:14709]

Pathway: steroid biosynthesis (lipid metabolism) in Fowlpox virus (strain NVSL) (FPV).
